# Progesterone receptor (UniProt Q6TZ08, HMDBP10928)

Organism: Homo sapiens
Location: Cytoplasmic
General function: Involved in sequence-specific DNA binding transcription factor activity
Domains: Hormone_recep (PF00104), zf-C4 (PF00105)

## Associated metabolites
Progesterone

## Gene Ontology
Component: nucleus; intracellular membrane-bounded organelle; membrane-bounded organelle; organelle
Function: ion binding; dna binding; receptor activity; sequence-specific dna binding; ligand-dependent nuclear receptor activity; steroid hormone receptor activity; sequence-specific dna binding transcription factor activity; signal transducer activity; cation binding; metal ion binding; binding; transition metal ion binding; zinc ion binding; molecular transducer activity; nucleic acid binding
Process: regulation of gene expression; regulation of macromolecule metabolic process; regulation of metabolic process; regulation of biological process; biological regulation; regulation of transcription; regulation of transcription, dna-dependent